T cell
Mus musculus, MetaMarkers

Tissue: bone marrow

Top markers by recurrence across datasets (200):
Ccl5 Ms4a4b Thy1 Gimap4 Gimap3 Cd3d Lck Ctsw Cd7 Xcl1 Skap1 Klrd1 Cd3g Il2rb Cd2 Txk Shisa5 Id2 Il2rg Ltb Ets1 Klrk1 Tcf7 Cd160 Klf2
Klre1 Ncr1 Sh2d2a Ly6c2 Cd52 Tmsb10 Ptprc H2-K1 Tmsb4x Ptprcap Rac2 Nkg7 S100a10 Hcst Gimap6 Actb Ms4a6b Btg1 Selplg Coro1a Tpt1 Epsti1 Cd53 Rpl37a Anxa6
Limd2 Septin1 Lcp1 Rps16 Rpl38 Pfn1 Crip1 Psmb8 Lsp1 Actg1 Jak1 Arl4c Sh3bgrl3 Stk17b Rps14 Actr3 Cnn2 Gimap1 Anxa2 Rps24 Evl Fxyd5 Rps15a Rps27 Rps13
Rps15 Rps11 Fcer1g Rpl13 Ctsd Jund Lat Cd82 Itgb2 Bcl2 Ptpn18 Efhd2 S100a6 Msn Ahnak Sp100 Myl6 B4galnt1 Gimap7 Rpl30 Dok2 Arpc2 Gnas Rplp1 Fyn
Calm1 Cd247 Rps21 Tbc1d10c Zap70 Tnfrsf18 Rpl18 Entrep3 Capzb Fyb1 Cotl1 Lgals1 Itgb7 Cxcr3 Cd3e Eef1a1 Rps7 Tle5 Cd27 Arhgap45 Jpt1 Prr13 Satb1 Plaat3 Tyrobp
Vasp Selenow Kbtbd11 Ubc Gzma Gimap9 Pfdn5 Ly6e Serpina3g Slfn2 Grap Ikzf2 Cdc42 Rpl19 Cd28 Tpm4 Klrb1f Gata3 Traf1 Cd84 Eif1 Rps10 Prkcq Rap1a Chd3
Itgal Ctla2a Ccr2 Atp5pd Septin6 Il7r Samd3 Lfng Zyx Sell Wipf1 Dnajc15 Serf2 Rpl17 Rpl18a Sub1 Itk Rpl27a Cd37 Tbx21 Lef1 Lpxn Ier5 Psmb10 Psme2
Ndufa13 Rpl12 Zbp1 Rpl23a S100a4 Apobec3 Pld3 Rps9 Ankrd44 Arhgdia Mndal Ccr5 Sema4a Rps5 Cdk2ap2 Rpl11 Klrb1a Wdr89 Rps29 Pnrc1 Rasal3 Rplp2 Ms4a4c Rpl27 Utrn
